Pathway figure: RIG-I/MAVS signaling pathway regulating hMPV-induced NFKB and IRF activation in airway epithelial cells
Paper: Human Metapneumovirus Antagonism of Innate Immune Responses. Deepthi Kolli, et al. Viruses. 2012 Dec;4(12):3551-3571. PMC3528279, F3
Automatic matches of the figure's words to Homo sapiens gene names (unchecked): MAVS, TANK, TBK1, IRF3

Caption: RIG-I/MAVS signaling pathway regulating hMPV-induced NF-κB and IRF activation in airway epithelial cells. Production of specific RNA moieties during viral replication leads to activation of the RIG-I-MAVs pathway, which subsequent activation of the IKK complex, which is upstream NF-κB activation, and of the TBK1/IKKβ complex, which regulates IRF-3 activation, leading to proinflammatory/immune gene expression. P indicates phosphorylation; ? indicates the unknown kinase that phosphorylates NF-кB in response to hMPV infection.
